Rap1gds1: innate immunity interactions
Curated in InnateDB. Organism: Mus musculus.

HRAS physically interacts with Rap1gds1 (physical interaction). gst pull down, brain, PMID 11948427